EC 6.3.4.6: urea carboxylase (BRENDA)
Reaction: ATP + Urea + HCO3- + H+ = ADP + phosphate + urea-1-carboxylate
Class: Ligases > Forming carbon-nitrogen bonds > Other carbon-nitrogen ligases
Synonyms: Urease (ATP-hydrolysing), Urea carboxylase (hydrolysing), Urea amido-lyase, ATP:urea amidolyase, UALase, urea amidolyase, ATP-urea amidolyase, urea carboxylase, UCA, DUR1,2, KLLA0_E08119g
MetaCyc pathways: urea degradation I
BRENDA pathways: urea cycle

Protein in Kluyveromyces lactis: studied in [Navarathna 2010]; Q6CP22 [Fan 2012]; Q6CP22 (enzyme is composed of urea carboxylase domain plus allophanate hydrolase domain, EC 3.5.1.54) [Zhao 2018]
Natural substrates and products in Kluyveromyces lactis: ATP + urea + HCO3- + H+ -> ADP + phosphate + urea-1-carboxylate [Fan 2012]
Substrates and products in Kluyveromyces lactis: ATP + urea + HCO3- -> ADP + phosphate + urea-1-carboxylate [Zhao 2018]
Cofactors in Kluyveromyces lactis: ATP [Fan 2012]; biotin [Fan 2012]
KM in Kluyveromyces lactis: 0.32 mM for Urea (wild type enzyme, in 200 mM Tris-HCl, pH 8.0, 0.001 mM EGTA, 3 mM magnesium chloride, 19.5 mM potassium chloride, at 22°C) [Fan 2012]; 0.39 mM for Urea (mutant enzyme E1792A, in 200 mM Tris-HCl, pH 8.0, 0.001 mM EGTA, 3 mM magnesium chloride, 19.5 mM potassium chloride, at 22°C) [Fan 2012]; 1-1.3 mM for Urea (mutant enzyme D1564N, in 200 mM Tris-HCl, pH 8.0, 0.001 mM EGTA, 3 mM magnesium chloride, 19.5 mM potassium chloride, at 22°C) [Fan 2012]; 7.7 mM for Urea (mutant enzyme Y1324F, in 200 mM Tris-HCl, pH 8.0, 0.001 mM EGTA, 3 mM magnesium chloride, 19.5 mM potassium chloride, at 22°C) [Fan 2012]; 15 mM for Urea (mutant enzyme Y1628F, in 200 mM Tris-HCl, pH 8.0, 0.001 mM EGTA, 3 mM magnesium chloride, 19.5 mM potassium chloride, at 22°C) [Fan 2012]; 78 mM for Urea (mutant enzyme D1321A, in 200 mM Tris-HCl, pH 8.0, 0.001 mM EGTA, 3 mM magnesium chloride, 19.5 mM potassium chloride, at 22°C) [Fan 2012]; 493 mM for Urea (mutant enzyme K1605A, in 200 mM Tris-HCl, pH 8.0, 0.001 mM EGTA, 3 mM magnesium chloride, 19.5 mM potassium chloride, at 22°C) [Fan 2012]; 0.203 mM for Urea (mutant S177A, pH 8.0, temperature not specified in the publication) [Zhao 2018]; 0.216 mM for Urea (mixture of mutants S177A and mutant K1605A, pH 8.0, temperature not specified in the publication) [Zhao 2018]; 0.246 mM for Urea (isolated urea carboxyxlase domain plus allophanate hydrolase domain, pH 8.0, temperature not specified in the publication) [Zhao 2018]; 0.255 mM for Urea (wild-type, pH 8.0, temperature not specified in the publication) [Zhao 2018]; 0.299 mM for Urea (mutant K1605A, pH 8.0, temperature not specified in the publication) [Zhao 2018]; 0.361 mM for Urea (mutant G559E/G572E, pH 8.0, temperature not specified in the publication) [Zhao 2018]
kcat in Kluyveromyces lactis: 1.44 s-1 for Urea (mutant enzyme K1605A, in 200 mM Tris-HCl, pH 8.0, 0.001 mM EGTA, 3 mM magnesium chloride, 19.5 mM potassium chloride, at 22°C) [Fan 2012]; 3.16 s-1 for Urea (mutant enzyme D1321A, in 200 mM Tris-HCl, pH 8.0, 0.001 mM EGTA, 3 mM magnesium chloride, 19.5 mM potassium chloride, at 22°C) [Fan 2012]; 45.8 s-1 for Urea (mutant enzyme Y1324F, in 200 mM Tris-HCl, pH 8.0, 0.001 mM EGTA, 3 mM magnesium chloride, 19.5 mM potassium chloride, at 22°C) [Fan 2012]; 61.8 s-1 for Urea (mutant enzyme D1564N, in 200 mM Tris-HCl, pH 8.0, 0.001 mM EGTA, 3 mM magnesium chloride, 19.5 mM potassium chloride, at 22°C) [Fan 2012]; 64.9 s-1 for Urea (mutant enzyme Y1628F, in 200 mM Tris-HCl, pH 8.0, 0.001 mM EGTA, 3 mM magnesium chloride, 19.5 mM potassium chloride, at 22°C) [Fan 2012]; 68.7 s-1 for Urea (mutant enzyme E1792A, in 200 mM Tris-HCl, pH 8.0, 0.001 mM EGTA, 3 mM magnesium chloride, 19.5 mM potassium chloride, at 22°C) [Fan 2012]; 210.8 s-1 for Urea (wild type enzyme, in 200 mM Tris-HCl, pH 8.0, 0.001 mM EGTA, 3 mM magnesium chloride, 19.5 mM potassium chloride, at 22°C) [Fan 2012]; 0.78 s-1 for Urea (mutant S177A, pH 8.0, temperature not specified in the publication) [Zhao 2018]; 1.33 s-1 for Urea (mutant K1605A, pH 8.0, temperature not specified in the publication) [Zhao 2018]; 3 s-1 for Urea (mutant G559E/G572E, pH 8.0, temperature not specified in the publication) [Zhao 2018]; 10.07 s-1 for Urea (isolated urea carboxyxlase domain plus allophanate hydrolase domain, pH 8.0, temperature not specified in the publication) [Zhao 2018]; 12.68 s-1 for Urea (mixture of mutants S177A and mutant K1605A, pH 8.0, temperature not specified in the publication) [Zhao 2018]; 13.9 s-1 for Urea (wild-type, pH 8.0, temperature not specified in the publication) [Zhao 2018]
kcat/KM in Kluyveromyces lactis: 0.0029 mM-1 s-1 for Urea (mutant enzyme K1605A, in 200 mM Tris-HCl, pH 8.0, 0.001 mM EGTA, 3 mM magnesium chloride, 19.5 mM potassium chloride, at 22°C) [Fan 2012]; 0.041 mM-1 s-1 for Urea (mutant enzyme D1321A, in 200 mM Tris-HCl, pH 8.0, 0.001 mM EGTA, 3 mM magnesium chloride, 19.5 mM potassium chloride, at 22°C) [Fan 2012]; 4.3 mM-1 s-1 for Urea (mutant enzyme Y1628F, in 200 mM Tris-HCl, pH 8.0, 0.001 mM EGTA, 3 mM magnesium chloride, 19.5 mM potassium chloride, at 22°C) [Fan 2012]; 5.5 mM-1 s-1 for Urea (mutant enzyme D1564N, in 200 mM Tris-HCl, pH 8.0, 0.001 mM EGTA, 3 mM magnesium chloride, 19.5 mM potassium chloride, at 22°C) [Fan 2012]; 5.9 mM-1 s-1 for Urea (mutant enzyme Y1324F, in 200 mM Tris-HCl, pH 8.0, 0.001 mM EGTA, 3 mM magnesium chloride, 19.5 mM potassium chloride, at 22°C) [Fan 2012]; 176 mM-1 s-1 for Urea (mutant enzyme E1792A, in 200 mM Tris-HCl, pH 8.0, 0.001 mM EGTA, 3 mM magnesium chloride, 19.5 mM potassium chloride, at 22°C) [Fan 2012]; 659 mM-1 s-1 for Urea (wild type enzyme, in 200 mM Tris-HCl, pH 8.0, 0.001 mM EGTA, 3 mM magnesium chloride, 19.5 mM potassium chloride, at 22°C) [Fan 2012]; 3.87 mM-1 s-1 for Urea (mutant S177A, pH 8.0, temperature not specified in the publication) [Zhao 2018]; 4.45 mM-1 s-1 for Urea (mutant K1605A, pH 8.0, temperature not specified in the publication) [Zhao 2018]; 8.31 mM-1 s-1 for Urea (mutant G559E/G572E, pH 8.0, temperature not specified in the publication) [Zhao 2018]; 40.9 mM-1 s-1 for Urea (isolated urea carboxyxlase domain plus allophanate hydrolase domain, pH 8.0, temperature not specified in the publication) [Zhao 2018]; 54.6 mM-1 s-1 for Urea (wild-type, pH 8.0, temperature not specified in the publication) [Zhao 2018]; 58.7 mM-1 s-1 for Urea (mixture of mutants S177A and mutant K1605A, pH 8.0, temperature not specified in the publication) [Zhao 2018]
Variants in Kluyveromyces lactis: D1321A (the mutant shows severely reduced catalytic efficiency compared to the wild type enzyme) [Fan 2012]; D1584N (the mutant shows severely reduced catalytic efficiency compared to the wild type enzyme) [Fan 2012]; E1792A (the mutant shows reduced catalytic efficiency compared to the wild type enzyme) [Fan 2012]; K1605A (the mutant shows severely reduced catalytic efficiency compared to the wild type enzyme) [Fan 2012]; Y1324F (the mutant shows severely reduced catalytic efficiency compared to the wild type enzyme) [Fan 2012]; Y1628F (the mutant shows severely reduced catalytic efficiency compared to the wild type enzyme) [Fan 2012]; G559E/G572E (mutation renders the protein monomeric) [Zhao 2018]; K1605A (mutation in active site of the carboxylyase. A mixture of mutants K1605A and S177A is as efficient as wild-type) [Zhao 2018]; S177A (mutation in the active site of the allophanate hydrolase. A mixture of mutants K1605A and S177A is as efficient as wild-type) [Zhao 2018]
Subunits in Kluyveromyces lactis: monomer (1 * 137000, calculated from amino acid sequence) [Fan 2012]; monomer (1 * 141000, dynamic light scattering) [Fan 2012]; dimer (2 * 202000, SDS-PAGE) [Zhao 2018]; holo-enzyme formation is essential for optimal activity [Zhao 2018]
Molecular weight in Kluyveromyces lactis: 137000 Da (1 * 137000, calculated from amino acid sequence) [Fan 2012]; 141000 Da (gel filtration) [Fan 2012]; 500000 Da (gel filtration) [Zhao 2018]
Crystal structure in Kluyveromyces lactis: sitting drop vapor diffusion method, using 2.4 M ammonium sulfate and 0.1 M bis-Tris, pH 7.0 [Fan 2012]; deletion mutant lacking the biotin-carboxyl carrier protein domain, to 6.5 A resolution. Space group P212121, with four monomers per asymmetric unit [Zhao 2018]
Cloning in Kluyveromyces lactis: expressed in Escherichia coli BL21(DE3) cells [Fan 2012]
Purification in Kluyveromyces lactis: Ni-NTA agarose column chromatography and Sephacryl S-300 gel filtration [Fan 2012]
Names used in Kluyveromyces lactis: DUR1,2 (a 1800 amino acid protein with a 600 amino acid amidase domain fused at the N-terminus) [Navarathna 2010]; urea amidolyase [Navarathna 2010]; KLLA0_E08119g [Zhao 2018]

Protein in Cyberlindnera jadinii: urea-grown [Roon 1968]; inducible enzyme [Roon 1972a]; studied in [Roon 1972b]; enzymes involved in urea cleavage, biotin carboxylation, urea carboxylation, and allophanate hydrolysis occur as a complex of enzymes [Castric 1976]; enzyme complex of urea carboxylase, EC 6.3.4.6, and allophanate hydrolase, EC 3.4.1.13 [Waheed 1977]
Natural substrates and products in Cyberlindnera jadinii: ATP + urea + HCO3- -> ? (enzyme is involved in urea cleavage) [Castric 1976]
Substrates and products in Cyberlindnera jadinii: ATP + urea + HCO3- -> ADP + phosphate + allophanate [Roon 1968, Roon 1972a, Roon 1972b, Castric 1976, Waheed 1977]; dATP + urea + HCO3- -> ? (one-third as effective as ATP) [Roon 1968]; ATP + acetamide + HCO3- -> ? [Roon 1972a]; ATP + cyanamide + HCO3- -> ? [Roon 1972a]; ATP + formamide + HCO3- -> ? [Roon 1972a]; ATP + hydroxyurea + HCO3- -> ? [Roon 1972a]; ATP + imidodicarbonic acid diamide + HCO3- -> ? (iminodicarbonic acid diamide, i.e. biuret) [Roon 1972a]; ATP + N-methylurea + HCO3- -> ? [Roon 1972a]; ATP + propionamide + HCO3- -> ? [Roon 1972a]
Metals and ions in Cyberlindnera jadinii: K+ (required) [Roon 1968]; Mg2+ (required) [Roon 1968]; Cs+ (monovalent cation required, K+, Rb+, Cs+, or NH4+) [Roon 1972a]; K+ (monovalent cation required, K+, Rb+, Cs+ or NH4+) [Roon 1972a]; Mg2+ (divalent cation required, Mg2+ or Mn2+, maximal activity at 8 mM) [Roon 1972a]; Mn2+ (divalent cation required, Mg2+ or Mn2+, maximal activity at 2 mM, much less effective than Mg2+ at the optimal level) [Roon 1972a]; NH4+ (monovalent cation required, K+, Rb+, Cs+, or NH4+) [Roon 1972a]; Rb+ (monovalent cation required, K+, Rb+, Cs+, or NH4+) [Roon 1972a]
Inhibitors (-) in Cyberlindnera jadinii: Avidin [Roon 1968, Roon 1972a, Roon 1972b, Castric 1976]; ADP [Roon 1972a, Castric 1976]; BaCl2 [Roon 1972a]; CaCl2 [Roon 1972a]; CoCl2 [Roon 1972a]; F- [Roon 1972a]; HgCl2 [Roon 1972a]; iodoacetate [Roon 1972a]; PCMB [Roon 1972a]; acetamide [Castric 1976]; Formamide [Castric 1976]; NaF [Castric 1976]; 5,5'-dithiobis(2-nitrobenzoate) (slight effect) [Waheed 1977]; NEM (slight effect) [Waheed 1977]
KM in Cyberlindnera jadinii: 0.1 mM for Urea [Roon 1972a]; 0.25 mM for ATP [Roon 1972a]; 0.5 mM for HCO3- [Roon 1972a]
Specific activity in Cyberlindnera jadinii: 12.5 µmol/min/mg [Waheed 1977]
Subunits in Cyberlindnera jadinii: tetramer (2 * 70000 + 2 * 170000, SDS-PAGE, enzyme complex of urea carboxylase and allophanate hydrolase) [Waheed 1977]
Molecular weight in Cyberlindnera jadinii: 70000 Da (2 * 70000 + 2 * 170000, SDS-PAGE, enzyme complex of urea carboxylase and allophanate hydrolase) [Waheed 1977]; 170000 Da (2 * 70000 + 2 * 170000, SDS-PAGE, enzyme complex of urea carboxylase and allophanate hydrolase) [Waheed 1977]; 500000-520000 Da (gel filtration, enzyme complex of urea carboxylase and allophanate hydrolase) [Waheed 1977]
pH optimum in Cyberlindnera jadinii: 7.8-7.9 [Roon 1972a]; 8 [Castric 1976]
pH range in Cyberlindnera jadinii: 7.3-8.7 (about 50% of maximal activity at pH 7.3 and 8.7) [Roon 1972a]; 7.2-9 (pH 7.2: about 50% of maximal activity, pH 9.0: about 30% of maximal activity) [Castric 1976]
pH stability in Cyberlindnera jadinii: 8 (marked loss of activity below) [Waheed 1977]
Thermal stability in Cyberlindnera jadinii: 30 °C (stable for short periods of time) [Roon 1972a]; 45 °C (10 min, 50% loss of activity) [Roon 1972a]; 55 °C (10 min, complete denaturation) [Roon 1972a]; 52 °C (rapid loss of activity) [Castric 1976]; 30 °C (in absence of stabilizers, half-life: 1 h) [Waheed 1977]
Stability in Cyberlindnera jadinii: 10 mM urea plus 25% glycerol protect greatly from thermal inactivation [Waheed 1977]
Purification in Cyberlindnera jadinii: copurification of the enzymes involved in urea cleavage, biotin carboxylation, urea carboxylation, and allophanate hydrolysis occur as a complex of enzymes [Castric 1976]; enzyme complex of urea carboxylase and allophanate hydrolase [Waheed 1977]

Protein in Saccharomyces cerevisiae: studied in [Whitney 1972a, Roon 1972b, Whitney 1973, Sumrada 1982, Kimura 1997, Genbauffe 1991]; grown on urea as sole nitrogen source [Roon 1972a, Whitney 1972b]; DUR1,2 (P32528) [Kimura 2003, Navarathna 2010]
Reaction and mechanism in Saccharomyces cerevisiae: ATP + urea + HCO3- + H+ = ADP + phosphate + urea-1-carboxylate (a biotinyl-protein, the yeast enzyme (but not that from green algae) also catalyses the reaction of EC 3.5.1.54 allophanate hydrolase, thus bringing about the hydrolysis of urea to CO2 and NH3, previously also listed as EC 3.5.1.45) [Kimura 2003]
Natural substrates and products in Saccharomyces cerevisiae: ATP + urea + HCO3- => ADP + phosphate + allophanate [Navarathna 2010]
Substrates and products in Saccharomyces cerevisiae: ATP + urea + HCO3- -> ADP + phosphate + allophanate [Whitney 1972a, Roon 1972a, Whitney 1972b, Roon 1972b, Whitney 1973]; ATP + acetamide + HCO3- -> ? [Roon 1972a, Whitney 1973]; ATP + formamide + HCO3- -> ? [Roon 1972a, Whitney 1973]; ATP + hydroxyurea + HCO3- -> ? [Roon 1972a, Whitney 1973]; ATP + N-methylurea + HCO3- -> ? [Roon 1972a, Whitney 1973]; ATP + 2-chloroacetamide + HCO3- -> ? [Whitney 1973]; ATP + formylurea + HCO3- -> ? [Whitney 1973]; ATP + hydantoic acid + HCO3- -> ? [Whitney 1973]; ATP + urethane + HCO3- -> ? [Whitney 1973]; ATP + urea + CO2 -> ADP + phosphate + urea-1-carboxylate (multifunctional enzyme, catalyzes carboxylation of urea with urea carboxylase, EC 6.3.4.6, and hydrolysis of allophanate with allophanate hydrolase, EC 3.5.1.54) [Kimura 2003]; urea + H2O + ATP -> CO2 + NH3 + ADP + phosphate (in the presence of enzyme, ATP, bicarbonate, magnesium, and potassium ions, ammonium ion is produced from human serum urea) [Kimura 2003]
Metals and ions in Saccharomyces cerevisiae: HCO3- (requirement, hydrolysis of urea) [Kimura 2003]; K+ (requirement, hydrolysis of urea) [Kimura 2003]; Mg2+ (requirement, hydrolysis of urea) [Kimura 2003]; requires divalent and monovalent ions [Kimura 2003]
Activators (+) in Saccharomyces cerevisiae: ATP (ATP-dependent cleavage of urea) [Kimura 2003]
Inhibitors (-) in Saccharomyces cerevisiae: Avidin [Roon 1972a, Roon 1972b, Whitney 1973]; Ca2+ (strong, Ca2+ affects the enzyme-ATP-Mg complex by the time of urea carboxylation) [Kimura 2003]
KM in Saccharomyces cerevisiae: 0.1 mM for Urea [Roon 1972a]; 0.39 mM for Urea [Whitney 1972b]; 1.03 mM for HCO3- [Whitney 1972b]; 0.1 mM for Urea (ATP) [Whitney 1973]
Specific activity in Saccharomyces cerevisiae: 2.44 µmol/min/mg [Whitney 1972b]
Subunits in Saccharomyces cerevisiae: x * 204000, SDS-PAGE, amino acid composition [Sumrada 1982]; x * 201665, calculation from nucleotide sequence [Genbauffe 1991]
Molecular weight in Saccharomyces cerevisiae: 204000 Da (x * 204000, SDS-PAGE, amino acid composition) [Sumrada 1982]; 201665 Da (x * 201665, calculation from nucleotide sequence) [Genbauffe 1991]
pH optimum in Saccharomyces cerevisiae: 7.5-8 (hydrolysis of urea) [Kimura 2003]
Temperature optimum in Saccharomyces cerevisiae: 37 °C (assay at) [Kimura 2003]
Application in Saccharomyces cerevisiae: analysis (enzymatic assay with urea amidolyase for determination of potassium in serum) [Kimura 1997]; diagnostics (enzymatic assay for measurement of serum urea nitrogen using urea amidolyase) [Kimura 2003]
Names used in Saccharomyces cerevisiae: ATP-urea amidolyase [Kimura 2003]; urea amidolyase [Kimura 2003, Navarathna 2010]; DUR1,2 (a 1800 amino acid protein with a 600 amino acid amidase domain fused at the N-terminus) [Navarathna 2010]

Protein in Oleomonas sagaranensis: Q75RY4 [Kanamori 2004]
Natural substrates and products in Oleomonas sagaranensis: ATP + urea + CO2 -> ADP + phosphate + urea-1-carboxylate (activity is inducible by urea, acetamide or formamide) [Kanamori 2004]
Substrates and products in Oleomonas sagaranensis: ATP + acetamide + HCO3- -> ? [Kanamori 2004]; ATP + formamide + HCO3- -> ? [Kanamori 2004]
Metals and ions in Oleomonas sagaranensis: Co2+ (divalent cation required, Mg2+, Mn2+ or Co2+ support activity) [Kanamori 2004]; Mg2+ (divalent cation is required for activity. Increase in activity at concentrations up to 4 mM Mg2+, higher concentrations do not inhibit) [Kanamori 2004]; Mn2+ (divalent cation required, Mg2+, Mn2+ or Co2+ support activity) [Kanamori 2004]
KM in Oleomonas sagaranensis: 7.17 mM for Urea (30°C, pH 7.5) [Kanamori 2004]; 56.5 mM for Formamide (30°C, pH 7.5) [Kanamori 2004]; 126 mM for acetamide (30°C, pH 7.5) [Kanamori 2004]
kcat in Oleomonas sagaranensis: 16.8 s-1 for Formamide (30°C, pH 7.5) [Kanamori 2004]; 40.4 s-1 for acetamide (30°C, pH 7.5) [Kanamori 2004]; 44.2 s-1 for Urea (30°C, pH 7.5) [Kanamori 2004]
pH optimum in Oleomonas sagaranensis: 7-7.5 (HEPES-NaOH buffer) [Kanamori 2004]
pH range in Oleomonas sagaranensis: 6.5-8.5 (pH 6.5: about 80% of maximal activity, pH 8.5: about 45% of maximal activity, Hepes-NaOH buffer) [Kanamori 2004]
Cloning in Oleomonas sagaranensis: expression in Escherichia coli [Kanamori 2004]
Purification in Oleomonas sagaranensis: recombinant [Kanamori 2004]
Names used in Oleomonas sagaranensis: UCA [Kanamori 2004]; urea carboxylase [Kanamori 2004]

Protein in Aspergillus fumigatus / Aspergillus nidulans / Parastagonospora nodorum: studied in [Navarathna 2010, Strope 2011]
Natural substrates and products in Aspergillus fumigatus / Aspergillus nidulans / Parastagonospora nodorum: ATP + urea + HCO3- + H+ -> ADP + phosphate + urea-1-carboxylate [Strope 2011]
Cofactors in Aspergillus fumigatus / Aspergillus nidulans / Parastagonospora nodorum: ATP [Strope 2011]
Names used in Aspergillus fumigatus / Aspergillus nidulans / Parastagonospora nodorum: DUR1,2 (a 1200 amino acid protein without amidase domain) [Navarathna 2010]; urea amidolyase [Navarathna 2010]; DUR1,2 (Degradation of Urea 1,2) [Strope 2011]

Protein in Chlamydomonas reinhardtii: grown on urea as sole nitrogen source [Roon 1972a]; studied in [Leftley 1973]
Substrates and products in Chlamydomonas reinhardtii: ATP + urea + HCO3- -> ADP + phosphate + allophanate [Roon 1972a]; ATP + urea + HCO3- -> ADP + phosphate + allophanate (product: i.e. urea-1-carboxylate) [Leftley 1973]
Inhibitors (-) in Chlamydomonas reinhardtii: Avidin [Roon 1972a, Leftley 1973]

Protein in Meyerozyma guilliermondii: studied in [Metz 1977]
Metals and ions in Meyerozyma guilliermondii: Mg2+ (required) [Metz 1977]
Inhibitors (-) in Meyerozyma guilliermondii: Avidin [Metz 1977]
pH optimum in Meyerozyma guilliermondii: 8 [Metz 1977]

Protein in Candida albicans: studied in [Navarathna 2010, Navarathna 2011]
Expression in Candida albicans: up-regulated (DUR1,2 and urea transporter DUR3 expression is strongly induced by urea, whereas the other putative transporter genes are induced less than twofold. Urea induction of DUR1,2 is reduced in a transcription factor gat1D mutant, strongly reduced in a transcription factor gln3D mutant, and abolished in a gat1D gln3D double mutant. Expression of DUR1,2 and DUR3 is higher in the GP basal media than in YPD medium. Addition of proline or glutamine at 10 mM in the presence of urea significantly repressed expression relative to urea alone. Urea induction of DUR3 is not dependent upon DUR1,2 expression) [Navarathna 2011]
Names used in Candida albicans: DUR1,2 (a 1800 amino acid protein with a 600 amino acid amidase domain fused at the N-terminus) [Navarathna 2010]; urea amidolyase [Navarathna 2010]

Protein in Aspergillus terreus / Bipolaris maydis / Cryptococcus neoformans / Fusarium oxysporum / Fusarium solani / Fusarium verticillioides / Nitrosomonas europaea / Sorangium cellulosum: studied in [Strope 2011]
Natural substrates and products in Aspergillus terreus / Bipolaris maydis / Cryptococcus neoformans / Fusarium oxysporum / Fusarium solani / Fusarium verticillioides / Nitrosomonas europaea / Sorangium cellulosum: ATP + urea + HCO3- + H+ -> ADP + phosphate + urea-1-carboxylate [Strope 2011]
Cofactors in Aspergillus terreus / Bipolaris maydis / Cryptococcus neoformans / Fusarium oxysporum / Fusarium solani / Fusarium verticillioides / Nitrosomonas europaea / Sorangium cellulosum: ATP [Strope 2011]
Names used in Aspergillus terreus / Bipolaris maydis / Cryptococcus neoformans / Fusarium oxysporum / Fusarium solani / Fusarium verticillioides / Nitrosomonas europaea / Sorangium cellulosum: DUR1,2 (Degradation of Urea 1,2) [Strope 2011]

Protein in Ankistrodesmus braunii / Asterococcus superbus / Dunaliella primolecta / Marvania coccoides / Nannochloris bacillaris / Scenedesmus basiliensis / Tetradesmus obliquus: studied in [Leftley 1973]
Substrates and products in Ankistrodesmus braunii / Asterococcus superbus / Dunaliella primolecta / Marvania coccoides / Nannochloris bacillaris / Scenedesmus basiliensis / Tetradesmus obliquus: ATP + urea + HCO3- -> ADP + phosphate + allophanate (product: i.e. urea-1-carboxylate) [Leftley 1973]
Inhibitors (-) in Ankistrodesmus braunii / Asterococcus superbus / Dunaliella primolecta / Marvania coccoides / Nannochloris bacillaris / Scenedesmus basiliensis / Tetradesmus obliquus: Avidin [Leftley 1973]

Protein in Chlorophyceae: Nannochloris oculata is the only member of the Chlorophyceae examined which does not contains urea carboxylase [Leftley 1973]
Substrates and products in Chlorophyceae: ATP + urea + HCO3- -> ADP + phosphate + allophanate (product: i.e. urea-1-carboxylate) [Leftley 1973]
Inhibitors (-) in Chlorophyceae: Avidin [Leftley 1973]

Protein in Clavispora lusitaniae / Eremothecium gossypii / Fusarium graminearum / Pyricularia grisea / [Candida] glabrata: studied in [Navarathna 2010]
Names used in Clavispora lusitaniae / Eremothecium gossypii / Fusarium graminearum / Pyricularia grisea / [Candida] glabrata: DUR1,2 (a 1800 amino acid protein with a 600 amino acid amidase domain fused at the N-terminus) [Navarathna 2010]; urea amidolyase [Navarathna 2010]

Protein in Auxenochlorella pyrenoidosa / Pseudochlorella pringsheimii: grown on urea as sole nitogen source [Roon 1968, Roon 1972a]
Substrates and products in Auxenochlorella pyrenoidosa / Pseudochlorella pringsheimii: ATP + urea + HCO3- -> ADP + phosphate + allophanate [Roon 1968, Roon 1972a]

Protein in Debaryomyces subglobosus: grown on urea as sole nitrogen source [Roon 1972a]
Substrates and products in Debaryomyces subglobosus: ATP + urea + HCO3- -> ADP + phosphate + allophanate [Roon 1972a]

Protein in [Chlorella] fusca: studied in [Rees 1982]
Metals and ions in [Chlorella] fusca: no Ni requirement for synthesis of a functional enzyme [Rees 1982]

Protein in Kluyveromyces lactis ATCC 8585: Q6CP22 [Fan 2012]
Natural substrates and products in Kluyveromyces lactis ATCC 8585: ATP + urea + HCO3- + H+ -> ADP + phosphate + urea-1-carboxylate [Fan 2012]

Protein in Kluyveromyces lactis DSM 70799: Q6CP22 (enzyme is composed of urea carboxylase domain plus allophanate hydrolase domain, EC 3.5.1.54) [Zhao 2018]
Substrates and products in Kluyveromyces lactis DSM 70799: ATP + urea + HCO3- -> ADP + phosphate + urea-1-carboxylate [Zhao 2018]

Protein in Pseudomonas syringae pv. tomato: studied in [Lin 2016]
Function in Pseudomonas syringae pv. tomato: physiological function (urea amidolyase is comprised of two enzymatic components: urea carboxylase and allophanate hydrolase. There is no substrate channeling or interdomain/intersubunit communication between urea carboxylase and allophanate hydrolase. Neither stable nor transient interactions can be detected between urea carboxylase and allophanate hydrolase and the catalytic efficiencies are independent of one another. An artificial fusion of urea carboxylase and allophanate hydrolase does not significantly alter the allophanate hydrolase enzyme activity or catalytic efficiency) [Lin 2016]

Organism in Marchantia polymorpha: no activity in [Jones 1973]

Protein in Pseudomonas syringae pv. tomato ATCC BAA-871: studied in [Lin 2016]

References:
[Roon 1968] Roon, R.J.; Levenberg, B. An adenosine triphosphate-dependent avidin-sensitive enzymatic cleavage of urea in yeast and green algae (1968), J. Biol. Chem., 243, 5213-5215.
[Whitney 1972a] Whitney, P.A.; Cooper, T.G. Urea carboxylase and allophanate hydrolase. Two components of adenosine triphosphate:urea amido-lyase in Saccharomyces cerevisiae (1972), J. Biol. Chem., 247, 1349-1353.
[Roon 1972a] Roon, R.J.; Levenberg, B. Urea amidolyase. I. Properties of the enzyme from Candida utilis (1972), J. Biol. Chem., 247, 4107-4113.
[Whitney 1972b] Whitney, P.A.; Cooper, T.G. Urea carboxylase and allophanate hydrolase: two components of a multienzyme complex in Saccharomyces cerevisiae (1972), Biochem. Biophys. Res. Commun., 49, 45-51.
[Roon 1972b] Roon, R.J.; Hampshire, J.; Levenberg, B. Urea amidolyase. The involvement of biotin in urea cleavage (1972), J. Biol. Chem., 247, 7539-7545.
[Whitney 1973] Whitney, P.A.; Cooper, T. Urea carboxylase from Saccharomyces cerevisiae. Evidence for a minimal two-step reaction sequence (1973), J. Biol. Chem., 248, 325-330.
[Leftley 1973] Leftley, J.W.; Syrett, P.J. Urease and ATP: urea amidolyase activity in unicellular algae (1973), J. Gen. Microbiol., 77, 109-115.
[Castric 1976] Castric, P.A.; Levenberg, B. Urea amidolyase of Candida utilis. Characterization of the urea cleavage reactions (1976), Biochim. Biophys. Acta, 438, 574-583.
[Waheed 1977] Waheed, A.; Castric, P.A. Purification and properties of the urea amidolyase from Candida utilis (1977), J. Biol. Chem., 252, 1628-1632.
[Metz 1977] Metz, W.; Reuter, G. Anabole und katabole Enzyme des Harnstoffmetabolismus in einem kohlenwasserstoffverwertenden Stamm von Candida guilliermondii (1977), Z. Allg. Mikrobiol., 17, 599-610.
[Sumrada 1982] Sumrada, R.A.; Cooper, T.G. Urea carboxylase and allophanate hydrolase are components of a multifunctional protein in yeast (1982), J. Biol. Chem., 257, 9119-9127.
[Rees 1982] Rees, T.A.V.; Bekheet, I.A. The role of nickel in urea assimilation by algae (1982), Planta, 156, 386-387.
[Kimura 1997] Kimura, S.; Iyama, S.; Yamaguchi, Y.; Hayashi, S.; Fushimi, R.; Amino, N. New enzymatic assay with urea amidolyase for determining potassium in serum (1997), Ann. Clin. Biochem., 34, 384-388.
[Genbauffe 1991] Genbauffe, F.S.; Cooper, T.G. The urea amidolyase (DUR1,2) gene of Saccharomyces cerevisiae (1991), DNA Seq., 2, 19-32.
[Jones 1973] Jones, R.A.; Montague, M.J.; Taylor, J. Urease and urea amidolyase determination of activity in liverworts (1973), Phytochemistry, 12, 1675-1676.
[Kimura 2003] Kimura, S.; Iyama, S.; Yamaguchi, Y.; Kanakura, Y. New enzymatic assay for serum urea nitrogen using urea amidolyase (2003), J. Clin. Lab. Anal., 17, 52-56.
[Kanamori 2004] Kanamori, T.; Kanou, N.; Atomi, H.; Imanaka, T. Enzymatic characterization of a prokaryotic urea carboxylase (2004), J. Bacteriol., 186, 2532-2539.
[Navarathna 2010] Navarathna, D.H.; Harris, S.D.; Roberts, D.D.; Nickerson, K.W. Evolutionary aspects of urea utilization by fungi (2010), FEMS Yeast Res., 10, 209-213.
[Navarathna 2011] Navarathna, D.; Das, A.; Morschhauser, J.; Nickerson, K.; Roberts, D. Dur3 is the major urea transporter in Candida albicans and is co-regulated with the urea amidolyase Dur1,2 (2011), Microbiology, 157, 270-279.
[Strope 2011] Strope, P.K.; Nickerson, K.W.; Harris, S.D.; Moriyama, E.N. Molecular evolution of urea amidolyase and urea carboxylase in fungi (2011), BMC Evol. Biol., 11, 80.
[Fan 2012] Fan, C.; Chou, C.Y.; Tong, L.; Xiang, S. Crystal structure of urea carboxylase provides insights into the carboxyltransfer reaction (2012), J. Biol. Chem., 287, 9389-9398.
[Zhao 2018] Zhao, J.; Zhu, L.; Fan, C.; Wu, Y.; Xiang, S. Structure and function of urea amidolyase (2018), Biosci. Rep., 38, pii: BSR20171617.
[Lin 2016] Lin, Y.; Boese, C.; St. Maurice, M. The urea carboxylase and allophanate hydrolase activities of urea amidolyase are functionally independent (2016), Protein Sci., 25, 1812-1824 .